# C1a-C6a:*+*-O6a+O6a:C1c-C1c
KEGG reaction class RC03368 (atom-type changes at the reaction centre, the different atoms and the matched atoms)

Substrate-product pairs:
  Cholest-4-en-3-one / (25R)-3-Oxocholest-4-en-26-oate
  Cholest-4-en-3-one / Delta4-Dafachronic acid
  3alpha,7alpha,12alpha-Trihydroxy-5beta-cholestanoate / 3alpha,7alpha,12alpha-Trihydroxy-5beta-cholestane

Reactions:
  3alpha,7alpha,12alpha-Trihydroxy-5beta-cholestane + 6 Reduced adrenal ferredoxin + 6 H+ + 3 Oxygen <=> 3alpha,7alpha,12alpha-Trihydroxy-5beta-cholestanoate + 6 Oxidized adrenal ferredoxin + 4 H2O (R11142)
  Cholest-4-en-3-one + 6 Reduced ferredoxin + 6 H+ + 3 Oxygen <=> Delta4-Dafachronic acid + 6 Oxidized ferredoxin + 4 H2O (R11357)
  Cholest-4-en-3-one + 6 Reduced [2Fe-2S] ferredoxin + 3 Oxygen <=> (25R)-3-Oxocholest-4-en-26-oate + 6 Oxidized [2Fe-2S] ferredoxin + 4 H2O (R11361)

Pathways:
  Steroid degradation (rn00984)
  Microbial metabolism in diverse environments (rn01120)

Orthologs:
  cholestanetriol 26-monooxygenase [EC:1.14.15.15] (K00488)
  cholest-4-en-3-one 26-monooxygenase [EC:1.14.15.29] (K15981)
  cholest-4-en-3-one 26-monooxygenase [EC:1.14.15.28] (K16046)
